Organism: Homo sapiens
Source: TRRUST v2
Content: regulatory links found by sentence-based text mining and checked by hand

Activated targets (2):
- CDKN1B (cyclin dependent kinase inhibitor 1B): PMID 10523037
- CASP8 (caspase 8): PMID 17766243

Repressed targets (4):
- CDKN2C (cyclin dependent kinase inhibitor 2C): PMID 10523037
- GAST (gastrin): PMID 21852362
- JUND (JunD proto-oncogene, AP-1 transcription factor subunit): PMID 22327296
- TERT (telomerase reverse transcriptase): PMID 18754863

Targets, direction not stated (5):
- BRCA1 (BRCA1 DNA repair associated): PMID 23648481
- GATA3 (GATA binding protein 3): PMID 20484083
- PRL (prolactin): PMID 17024155
- RAD51 (RAD51 recombinase): PMID 23648481
- RAD51AP1 (RAD51 associated protein 1): PMID 23648481

Transcription factor: MEN1 (menin 1)
